MNXR189297: reaction in the MetaNetX namespace

Reaction: alpha-D-galactose 6-phosphate (MNXM1103987) = beta-D-galactose 6-phosphate (MNXM16292)
Mass and charge balanced.
EC numbers: 5.1.3

The same reaction in each source database:
- MetaCyc RXN-14816: alpha-D-galactose 6-phosphate <=> beta-D-galactose 6-phosphate
- ModelSEED rxn42835: 6-Phospho-D-galactose = 6-phospho-beta-D-galactose
